EC 2.3.1.5: arylamine N-acetyltransferase (BRENDA) (part 2 of 10)
Reaction: acetyl-CoA + an arylamine = CoA + an N-acetylarylamine

Hein, D.W. Acetylator genotype and arylamine-induced carcinogenesis (1988), Biochim. Biophys. Acta, 948, 37-66.
Organisms: Homo sapiens, Mesocricetus auratus, Mus musculus, no activity in Canis familiaris, Oryctolagus cuniculus, Salmonella enterica subsp. enterica serovar Typhimurium, Mus musculus C57/BL6J
Reaction and mechanism: acetyl-CoA + an arylamine = CoA + an N-acetylarylamine (ping-pong bi-bi mechanism) [Salmonella enterica subsp. enterica serovar Typhimurium, Mus musculus, Homo sapiens, Oryctolagus cuniculus, Mesocricetus auratus]
Substrates and products: acetyl-CoA + 4-aminobenzoic acid -> CoA + 4-acetylaminobenzoic acid [Mus musculus, Homo sapiens, Oryctolagus cuniculus, Mesocricetus auratus]; acetyl-CoA + 4-aminosalicylic acid -> CoA + 4-acetylamino-2-hydroxybenzoate [Mus musculus, Homo sapiens, Oryctolagus cuniculus, Mesocricetus auratus, Mus musculus C57/BL6J]; the reaction proceeds via a covalent acetyl-enzyme intermediate [Mus musculus, Homo sapiens, Oryctolagus cuniculus, Mesocricetus auratus, Mus musculus C57/BL6J]
Localisation: cytosol [Salmonella enterica subsp. enterica serovar Typhimurium, Mus musculus, Homo sapiens, Oryctolagus cuniculus, Mesocricetus auratus]
Source tissue: bladder [Mesocricetus auratus]; intestine [Homo sapiens, Oryctolagus cuniculus, Mesocricetus auratus]; liver [Mus musculus, Homo sapiens, Oryctolagus cuniculus, Mesocricetus auratus]; lung [Mesocricetus auratus]; distribution in mammalian tissues [Mus musculus, Homo sapiens, Oryctolagus cuniculus, Mesocricetus auratus]

Zaher, H.; Lindblad, W.J.; Jiang, W.; Doll, M.A.; Hein, D.W.; Svensson, C.K. Acetyl CoA: arylamine N-acetyltransferase activity in rat hepatocytes cultured on different extracellular matrixes (1997), Toxicol. in Vitro, 11, 271-283.
Organisms: Rattus norvegicus
Protein: hepatocyte primary culture
Substrates and products: acetyl-CoA + 4-aminobenzoic acid -> CoA + 4-acetylaminobenzoic acid; acetyl-CoA + sulfamethazine -> CoA + N-4-acetylsulfamethazine
Inhibitors (-): methotrexate (inhibits reaction with 4-aminobenzoic acid, but with sulfamethazine, possibly due to two different enzymes)
Source tissue: liver

Sticha, K.R.; Sieg, C.A.; Bergstrom, C.P.; Hanna, P.E.; Wagner, C.R. Overexpression and large-scale purification of recombinant hamster polymorphic arylamine N-acetyltransferase as a dihydrofolate reductase fusion protein (1997), Protein Expr. Purif., 10, 141-153.
Organisms: Mesocricetus auratus
Purification: recombinant protein, fusion with dihydrofolate reductase
Organism: recombinant protein, fusion with dihydrofolate reductase

Bergstrom, C.P.; Wagner, C.R.; Ann, D.K.; Hanna, P.E. Hamster monomorphic arylamine N-acetyltransferase: expression in Escherichia coli and purification (1995), Protein Expr. Purif., 6, 45-55.
Organisms: Mesocricetus auratus
Protein: recombinant protein, NAT1
Substrates and products: acetyl-CoA + 2-aminofluorene -> CoA + 2-acetylaminofluorene (NAT1, poor substrate); acetyl-CoA + 4-aminobenzoic acid -> CoA + 4-acetylaminobenzoic acid
Cloning: isozyme NAT1

Upton, A.M.; Mushtaq, A.; Victor, T.C.; Sampson, S.L.; Sandy, J.; Smith, D.M.; Van Helden, P.V.; Sim, E. Arylamine N-acetyltransferase of Mycobacterium tuberculosis is a polymorphic enzyme and a site of isoniazid metabolism (2001), Mol. Microbiol., 42, 309-317.
Organisms: Mycobacterium tuberculosis, Mycobacterium tuberculosis variant bovis
Protein: Bacille Calmette-Guerin [Mycobacterium tuberculosis variant bovis]
Substrates and products: acetyl-CoA + isoniazide -> CoA + acetylniazide [Mycobacterium tuberculosis, Mycobacterium tuberculosis variant bovis]

Hickman, D.; Palamanda, J.R.; Unadkat, J.D.; Sim, E. Enzyme kinetic properties of human recombinant arylamine N-acetyltransferase 2 allotypic variants expressed in Escherichia coli (1995), Biochem. Pharmacol., 50, 697-703.
Organisms: Homo sapiens
Application: medicine kinetics of several substrates for different genetic variants of enzyme
Organism: recombinant NAT2, several genetic variants

Sticha, K.R.K.; Bergstrom, C.P.; Wagner, C.R.; Hanna, P.E. Characterization of hamster recombinant monomorphic and polymorphic arylamine N-acetyltransferases. Bioactivation and mechanism-based inactivation studies with N-hydroxy-2-acetylaminofluorene (1998), Biochem. Pharmacol., 56, 47-59.
Organisms: Mesocricetus auratus
Protein: recombinant NAT1, NAT2
Reaction and mechanism: acetyl-CoA + an arylamine = CoA + an N-acetylarylamine (mechanism and inactivation)
Substrates and products: N-hydroxy-2-acetylaminofluorene + 4-aminoazobenzene -> CoA + ? (much better acetyl donor for NAT1 than for NAT2)
Inhibitors (-): N-Hydroxy-2-acetylaminofluorene (mechanism-based inactivator, kinetics)

Butcher, N.J.; Ilett, K.F.; Minchin, R.F. Inactivation of human arylamine N-acetyltransferase 1 by the hydroxylamine of p-Aminobenzoic acid (2000), Biochem. Pharmacol., 60, 1829-1836.
Organisms: Homo sapiens
Inhibitors (-): N-Hydroxy-2-acetylaminofluorene mechanism-based inactivator, kinetics
Organism: NAT1

Guray, T.; Guvenc, T. Sheep tissue acetyl coenzyme A-dependent arylamine N-acetyltransferases (1997), Comp. Biochem. Physiol. C, 118C, 305-310.
Organisms: Ovis ammon
Inhibitors (-): N-ethylmaleimide
Source tissue: kidney; liver; lung; activity in different tissues
pH optimum: 7.5

Tsou, M.F.; Chung, J.G.; Wu, L.T.; Cheng, K.S.; Hung, C.F. Characterization of arylamine N-acetyltransferase in Enterobacter aerogenes (1998), Microbios, 94, 133-143.
Organisms: Klebsiella aerogenes
Substrates and products: acetyl-CoA + 2-aminofluorene -> CoA + 2-acetylaminofluorene
Inhibitors (-): Ca2+; Fe2+; iodoacetamide; Zn2+
KM: 0.72 mM for 2-Aminofluorene
Subunits: x * 44900, SDS-PAGE
Molecular weight: 44900 Da (x * 44900, SDS-PAGE)
pH optimum: 7.5
Temperature optimum: 37 °C
Storage: -70°C, stable for several months

Chen, G.W.; Hung, C.F.; Chang, S.H.; Lin, J.G.; Chung, J.G. Purification and characterization of an arylamine N-acetyltransferase from Lactobacillus acidophilus (1999), Microbios, 98, 159-174.
Organisms: Lactobacillus acidophilus
Substrates and products: acetyl-CoA + 2-aminofluorene -> CoA + 2-acetylaminofluorene
Inhibitors (-): Ca2+; Cu2+; diethyldicarbonate; Fe2+; iodoacetamide; Mg2+; Phenylglyoxal; Zn2+
KM: 0.842 mM for 2-Aminofluorene
Subunits: x * 44900, SDS-PAGE
Molecular weight: 44900 Da (x * 44900, SDS-PAGE)
pH optimum: 7
Temperature optimum: 37 °C
Thermal stability: 37 °C (half life of 32 min)

Chung, J.G. Purification and characterization of an arylamine N-acetyltransferase in the nematode Enterobius vermicularis (1999), Microbios, 98, 15-25.
Organisms: Enterobius vermicularis
Substrates and products: acetyl-CoA + 2-aminofluorene -> CoA + 2-acetylaminofluorene
Inhibitors (-): Ca2+; Fe2+; Zn2+
KM: 0.81 mM for 2-Aminofluorene
Specific activity: 0.41 µmol/min/mg (2-aminofluorene)
Subunits: x * 44900, SDS-PAGE
Molecular weight: 44900 Da (x * 44900, SDS-PAGE)
pH optimum: 7.5

Fang, S.H.; Chung, J.G.; Chang, W.C.; Chang, S.S. Evidence for arylamine N-acetyltransferase activity in the fungi Candida albicans (1997), Toxicol. Lett., 92, 109-116.
Organisms: Candida albicans
Substrates and products: acetyl-CoA + 2-aminofluorene -> CoA + 2-acetylaminofluorene; acetyl-CoA + 4-aminobenzoic acid -> CoA + 4-acetylaminobenzoic acid
Inhibitors (-): Fe2+; iodoacetamide; NH4+; SCN-
KM: 0.17 mM for 2-Aminofluorene
pH optimum: 8
Temperature optimum: 40 °C

Chung, J.G.; Wang, H.H.; Tsou, M.F.; Hsieh, S.E.; Lo, H.H.; Yen, Y.S.; Chang, S.S.; Wu, L.T.; Lee, J.H.; Hung, C.F. Evidence for arylamine N-acetyltransferase activity in the bacterium Helicobacter pylori (1997), Toxicol. Lett., 91, 63-71.
Organisms: Helicobacter pylori
Substrates and products: acetyl-CoA + 2-aminofluorene -> CoA + 2-acetylaminofluorene; acetyl-CoA + 4-aminobenzoic acid -> CoA + 4-acetylaminobenzoic acid
Inhibitors (-): iodoacetamide
KM: 1.1 mM for 2-Aminofluorene; 2.34 mM for 4-Aminobenzoic acid
Specific activity: 0.75 µmol/min/mg (4-aminobenzoic acid); 0.91 µmol/min/mg (2-aminofluorene)
pH optimum: 6
Temperature optimum: 37 °C

Chung, J.G.; Kuo, H.M.; Lin, T.H.; Ho, C.C.; Lee, J.H.; Lai, J.M.; Levy, G.N.; Weber, W.W. Evidence for arylamine N-acetyltransferase in the nematode Anisakis simplex (1996), Cancer Lett., 106, 1-8.
Organisms: Anisakis simplex
Substrates and products: acetyl-CoA + 2-aminofluorene -> CoA + 2-acetylaminofluorene; acetyl-CoA + 4-aminobenzoic acid -> CoA + 4-acetylaminobenzoic acid
Inhibitors (-): Cu2+; iodoacetamide; Zn2+
KM: 1.06 mM for 2-Aminofluorene; 2.25 mM for 4-Aminobenzoic acid
Specific activity: 2.54 µmol/min/mg (4-aminobenzoic acid); 2.89 µmol/min/mg (2-aminofluorene)
pH optimum: 8
Temperature optimum: 37 °C

Hsieh, S.E.; Lo, H.H.; Chung, J.G. The characteristics of arylamine N-acetyltransferase in Pseudomonas aeruginosa (1998), Curr. Microbiol., 36, 353-360.
Organisms: Pseudomonas aeruginosa
Substrates and products: acetyl-CoA + 2-aminofluorene -> CoA + 2-acetylaminofluorene
Inhibitors (-): Ca2+; Co2+; Cu2+; diethyldicarbonate; Fe2+; iodoacetamide; Mg2+; Mn2+; Phenylglyoxal
KM: 0.504 mM for 2-Aminofluorene
pH optimum: 8.5
Temperature optimum: 37 °C

Chang, F.C.; Chung, J.G. Evidence for arylamine N-acetyltransferase activity in the Escherichia coli (1998), Curr. Microbiol., 36, 125-130.
Organisms: Escherichia coli
Substrates and products: acetyl-CoA + 2-aminofluorene -> CoA + 2-acetylaminofluorene; acetyl-CoA + 4-aminobenzoic acid -> CoA + 4-acetylaminobenzoic acid
Inhibitors (-): Cu2+; iodoacetamide; Zn2+
Specific activity: 0.46 µmol/min/mg (4-aminobenzoic acid); 0.67 µmol/min/mg (2-aminofluorene)
pH optimum: 7

Yeh, C.C.; Hung, C.F.; Wang, W.L.; Chung, J.G. Kinetics of acetyl coenzyme A: arylamine N-acetyltransferase from rapid and slow acetylator human benign prostatic hyperplasia tissues (2001), Urol. Res., 29, 311-316.
Organisms: Homo sapiens
Substrates and products: acetyl-CoA + 2-aminofluorene -> CoA + 2-acetylaminofluorene
Application: medicine (activity in benign prostatic hyperplasia tissue)

Mushtaq, A.; Payton, M.; Sim, E. The COOH terminus of arylamine N-acetyltransferase from Salmonella typhimurium controls enzymic activity (2002), J. Biol. Chem., 277, 12175-12181.
Organisms: Salmonella enterica subsp. enterica serovar Typhimurium
Variants: truncation mutants with either C-terminal undecapeptide or C-terminal 85 amino acids missing, in contrast to complete protein, mutants hydrolyse acetyl-CoA even in the absence of arylamine substrate

Goodfellow, G.H.; Dupret, J.M.; Grant, D.M. Identification of amino acids imparting acceptor substrate selectivity to human arylamine acetyltransferases NAT1 and NAT2 (2000), Biochem. J., 348, 159-166.
Organisms: Homo sapiens
Variants: study of NAT1/NAT2 chimerea
Organism: NAT1 and NAT2

Whitaker, D.P.; Goosey, M.W. Purification and properties of the enzyme arylamine N-acetyltransferase from the housefly Musca domestica (1993), Biochem. J., 295, 149-154.
Organisms: Musca domestica
Protein: housefly
Substrates and products: acetyl-CoA + p-tyramine -> CoA + N-acetyl-p-tyramine
Inhibitors (-): p-mercuribenzoate
KM: 0.0084 mM for acetyl-CoA; 0.0088 mM for tyramine
Subunits: monomer (1 * 26000, SDS-PAGE)
Molecular weight: 26000 Da (1 * 26000, SDS-PAGE); 27600 Da (gel filtration)
pH optimum: 7.2

Chung, J.G.; Chen, G.W.; Yeh, H.N.; Hung, C.F.; Huang, D.S. Kinetics of acetyl coenzyme A:arylamine N-acetyltransferase from the human umbilical cord (1997), Res. Commun. Pharmacol. Toxicol., 2, 193-204.
Organisms: Homo sapiens
Source tissue: umbilical cord
Application: medicine activity in umbilical cord tissue from different samples

Palamanda, J.R.; Hickman, D.; Ward, A.; Sim, E.; Romkes-Sparks, M.; Unadkat, J.D. Dapsone acetylation by human liver arylamine N-acetyltransferases and interaction with antiopportunistic infection drugs (1995), Drug Metab. Dispos., 23, 473-477.
Organisms: Homo sapiens
Substrates and products: acetyl-CoA + diaminodiphenylsulfone -> monoacetyldiaminodiphenylsulfone + CoA (i.e. dapsone, predominantly acetylated by NAT2)
Source tissue: liver
Application: medicine (inactivation of antiopportunistic infection drugs)

Rodriguez-Cabello, J.C.; Agapito, M.T.; Garcia-Herrero, I.; Recio, J.M. Effects of EGTA and calmodulin, neutral thiol proteinases and protein kinase C inhibitors on loss of chicken pineal serotonin N-acetyltransferase activity (1989), J. Comp. Physiol. B, 159, 583-588.
Organisms: Gallus gallus
Source tissue: pineal gland
Stability: EGTA stabilizes

Namboodiri, M.A.A.; Brownstein, M.J.; Weller, J.L.; Voisin, P.; Klein, D.C. Multiple forms of arylalkylamine N-acetyltransferases in the rat pineal gland: purification of one molecular form (1987), J. Pineal Res., 4, 235-246.
Organisms: Oryctolagus cuniculus, Rattus norvegicus
Substrates and products: acetyl-CoA + beta-phenylethylamine -> CoA + N-(2-phenylethyl)-acetaminde [Rattus norvegicus]; acetyl-CoA + histamine -> CoA + N-acetylhistamine [Rattus norvegicus, Oryctolagus cuniculus]; acetyl-CoA + normetanephrine -> CoA + N-acetylnormetanephrine [Rattus norvegicus]; acetyl-CoA + p-octopamine -> CoA + N-acetyloctopamine [Rattus norvegicus]; acetyl-CoA + p-tyramine -> CoA + N-acetyl-p-tyramine [Oryctolagus cuniculus]; acetyl-CoA + p-tyramine -> CoA + N-acetyl-p-tyramine (ie. 4-(2-aminoethyl)phenol) [Rattus norvegicus]; acetyl-CoA + serotonin -> CoA + N-acetylserotonin [Rattus norvegicus, Oryctolagus cuniculus]; acetyl-CoA + tryptamine -> CoA + N-acetyltryptamine [Rattus norvegicus]
Localisation: cytosol [Rattus norvegicus, Oryctolagus cuniculus]
Source tissue: kidney [Rattus norvegicus, Oryctolagus cuniculus]; liver [Rattus norvegicus, Oryctolagus cuniculus]; pineal gland [Rattus norvegicus, Oryctolagus cuniculus]
Subunits: x * 11000, SDS-PAGE [Rattus norvegicus]
Molecular weight: 11000 Da (x * 11000, SDS-PAGE) [Rattus norvegicus]
pH optimum: 7.5-8.5 [Rattus norvegicus]
Purification: partial [Rattus norvegicus]

Sekine, A.; Saito, S.; Iida, A.; Mitsunobu, Y.; Higuchi, S.; Harigae, S.; Nakamura, Y. Identification of single-nucleotide polymorphisms (SNPs) of human N-acetyltransferase genes NAT1, NAT2, AANAT, ARD1, and L1CAM in the Japanese population (2001), Hum. Genet., 46, 314-319.
Organisms: Homo sapiens, Saccharomyces cerevisiae
Protein: human [Homo sapiens]
Natural substrates and products: acetyl-CoA + peptide -> CoA + Nalpha-acetylpeptide [Homo sapiens, Saccharomyces cerevisiae]
Cloning: human NAT1 and NAT2 genes located on chromosome 8p22 [Homo sapiens]
Names used: arylamine N-acetyltransferase [Homo sapiens]

Holton, S.J.; Dairou, J.; Sandy, J.; Rodrigues-Lima, F.; Dupret, J.M.; Noble, M.E.M.; Sim, E. Structure of Mesorhizobium loti arylamine N-acetyltransferase 1 (2005), Acta Crystallogr. Sect. F, 61, 14-16.
Organisms: Mesorhizobium loti
Crystal structure: crystallization in 0.5 M Ca(OAc)2, 16% PEG 3350, and 0.1 M Tris-HCl, pH 8.5, sitting drop vapor-diffusion method

Dairou, J.; Atmane, N.; Dupret, J.M.; Rodrigues-Lima, F. Reversible inhibition of the human xenobiotic-metabolizing enzyme arylamine N-acetyltransferase 1 by S-nitrosothiols (2003), Biochem. Biophys. Res. Commun., 307, 1059-1065.
Organisms: Homo sapiens
Substrates and products: p-nitrophenylacetate + p-aminosalicylic acid -> ?
Inhibitors (-): S-nitroso-N-acetyl-DL-penicillamine (reversible inactivation due to direct atteck of the highly reactive cysteine residue in the enzyme active site on the sulfur of S-nitrosothiols to form a mixed disulfide between these NO-derived oxidants and NAT1); S-nitrosoglutathione
Names used: arylamine N-acetyltransferase 1; NAT1

Westwood, I.M.; Holton, S.J.; Rodrigues-Lima, F.; Dupret, J.M.; Bhakta, S.; Noble, M.E.; Sim, E. Expression, purification, characterization and structure of Pseudomonas aeruginosa arylamine N-acetyltransferase (2005), Biochem. J., 385, 605-612.
Organisms: Pseudomonas aeruginosa
Substrates and products: acetyl-CoA + 2-aminofluorene -> CoA + 2-acetylaminofluorene; acetyl-CoA + 2-aminofluorene -> CoA + N-acetyl-2-aminofluorene; acetyl-CoA + 3,4-dichloraniline -> CoA + N-acetyl-3,4-dichloraniline; acetyl-CoA + 3,4-dichloroaniline -> CoA + N-acetyl-3,4-dichloroaniline; acetyl-CoA + 4-aminobenzoic acid -> CoA + N-acetyl-4-aminobenzoic acid; acetyl-CoA + 4-aminobenzoyl-L-glutamate -> CoA + 4-acetylaminobenzoyl-L-glutamate; acetyl-CoA + 4-aminosalicylate -> CoA + N-acetyl-4-aminosalicylate; acetyl-CoA + 4-aminosalicylic acid -> CoA + 4-acetylamino-2-hydroxybenzoate; acetyl-CoA + 4-aminoveratrole -> CoA + N-acetyl-4-aminoveratrole; acetyl-CoA + 4-aminoveratrole -> CoA + 1,2-dimethoxy-4-acetylaminobenzene; acetyl-CoA + 4-anisidine -> CoA + N-acetyl-4-anisidine; acetyl-CoA + 4-anisidine -> CoA + 4-methoxyacetanilide; acetyl-CoA + 4-bromaniline -> CoA + N-acetyl-4-bromaniline; acetyl-CoA + 4-bromoaniline -> CoA + 4-bromoacetanilide; acetyl-CoA + 4-butoxyaniline -> CoA + 4-butoxyacetanilide; acetyl-CoA + 4-butoxyaniline -> CoA + N-acetyl-4-butoxyaniline; acetyl-CoA + 4-chloroaniline -> CoA + 4-chloroacetanilide; acetyl-CoA + 4-chloroaniline -> CoA + N-acetyl-4-chloroaniline; acetyl-CoA + 4-chlorobenzoic hydrazide -> CoA + ?; acetyl-CoA + 4-chlorobenzoic hydrazide -> CoA + N-acetyl-4-chlorobenzoic hydrazide; acetyl-CoA + 4-ethoxyaniline -> CoA + 4-ethoxyacetanilide; acetyl-CoA + 4-ethoxyaniline -> CoA + N-acetyl-4-ethoxyaniline; acetyl-CoA + 4-hexyloxyaniline -> CoA + 4-hexyloxyacetanilide; acetyl-CoA + 4-hexyloxyaniline -> CoA + N-acetyl-4-hexyloxyaniline; acetyl-CoA + 4-iodoaniline -> CoA + N-acetyl-4-iodoaniline; acetyl-CoA + 4-iodoaniline -> CoA + 4-iodoacetanilide; acetyl-CoA + 4-methoxyphenylhydrazine -> CoA + ?; acetyl-CoA + 4-methoxyphenylhydrazine -> CoA + N-acetyl-4-methoxyphenylhydrazine; acetyl-CoA + 4-phenoxyaniline -> CoA + 4-phenoxyacetanilide; acetyl-CoA + 4-phenoxyaniline -> CoA + N-acetyl-4-phenoxyaniline; acetyl-CoA + 4-trifluoromethylaniline -> CoA + N-acetyl-4-trifluoromethylaniline; acetyl-CoA + 5-aminosalicylate -> CoA + N-acetyl-5-aminosalicylate; acetyl-CoA + 5-aminosalicylic acid -> CoA + 5-acetylamino-2-hydroxybenzoate; acetyl-CoA + aniline -> CoA + N-acetylaniline; acetyl-CoA + aniline -> CoA + acetanilide; acetyl-CoA + hydralazine -> CoA + ?; acetyl-CoA + hydralazine -> CoA + N-acetylhydralazine; acetyl-CoA + isoniazid -> CoA + N-acetylisoniazid; acetyl-CoA + isoniazide -> CoA + acetylniazide; acetyl-CoA + N-(4-acetylaminobenzoyl)-L-glutamate -> CoA + 4-acetylaminobenzoyl-L-glutamate; acetyl-CoA + N-(4-aminobenzoyl)-L-glutamate -> CoA + N-(4-acetylaminobenzoyl)-L-glutamate; acetyl-CoA + sulfamethoxazole -> CoA + ?; acetyl-CoA + sulphamethoxazole -> CoA + N-acetylsulphamethoxazole; acetyl-CoA + sulphisoxazole -> CoA + 4-acetylamino-N-(3,4-dimethylisoxazol-5-yl)-benzenesulfonamide; acetyl-CoA + sulphisoxazole -> CoA + N-acetylsulphisoxazole
KM: 0.136 mM for p-anisidine (pH8, 37°C)
Specific activity: no detectable activity: sulphacetamide, sulphanilamide, sulphadiazine, sulphamethazine, trimethoprim, phenylhydrazine; 0.532 µmol/min/mg (4-aminobenzoic acid L-glutamate, pH 8, 37°C); 0.629 µmol/min/mg (aniline, pH 8, 37°C); 0.641 µmol/min/mg (4-methoxyphenylhydrazine, pH 8, 37°C); 1 µmol/min/mg (sulphisoxazole, pH 8, 37°C); 1.31 µmol/min/mg (sulphametoxazole, pH 8, 37°C); 2.324 µmol/min/mg (isoniazid, pH 8, 37°C); 2.76 µmol/min/mg (4-trifluoromethylaniline, pH 8, 37°C); 4.14 µmol/min/mg (4-chloroaniline, pH 8, 37°C); 5.71 µmol/min/mg (4-bromoaniline, pH 8, 37°C); 6.76 µmol/min/mg (3,4-dichloroaniline, pH 8, 37°C); 8.2 µmol/min/mg (4-aminobenzoic acid, pH 8, 37°C); 12.05 µmol/min/mg (4-hexyloxyaniline, pH 8, 37°C); 13.47 µmol/min/mg (4-anisidine, pH 8, 37°C); 13.8 µmol/min/mg (4-iodoaniline, pH 8, 37°C); 14 µmol/min/mg (4-chorobenzoic hydrazide, pH 8, 37°C); 18.66 µmol/min/mg (4-aminosalicylate, pH 8, 37°C); 19.24 µmol/min/mg (4-ethoxyaniline, pH 8, 37°C); 21.97 µmol/min/mg (4-phenoxyaniline, pH 8, 37°C); 25.66 µmol/min/mg (4-butoxyaniline, pH 8, 37°C); 29.55 µmol/min/mg (hydralazine, pH 8, 37°C); 44.51 µmol/min/mg (4-aminoveratrole, pH 8, 37°C); 44.71 µmol/min/mg (2-aminofluorene, pH 8, 37°C); 73.3 µmol/min/mg (5-aminosalicylate, pH 8, 37°C)
Storage: 4°C, 2 months, no apparent degradation of the enzyme, no change in activity
Crystal structure: hanging- and sitting-drop vapour diffusion method
Cloning: expression as an N-terminal histidine-tagged protein in Escherichia coli; expression in Escherichia coli
Purification: nickel ion affinity chromatography
Names used: PANAT

Kawamura, A.; Graham, J.; Mushtaq, A.; Tsiftsoglou, S.A.; Vath, G.M.; Hanna, P.E.; Wagner, C.R.; Sim, E. Eukaryotic arylamine N-acetyltransferase. Investigation of substrate specificity by high-throughput screening (2005), Biochem. Pharmacol., 69, 347-359.
Organisms: Mesocricetus auratus
Substrates and products: acetyl-CoA + 2-aminofluorene -> CoA + 2-acetylaminofluorene; acetyl-CoA + 3,4-dichloroaniline -> ?; acetyl-CoA + 4-aminobenzoic acid -> CoA + 4-acetylaminobenzoic acid; acetyl-CoA + 4-aminosalicylic acid -> CoA + 4-acetylamino-2-hydroxybenzoate; acetyl-CoA + 4-anisidine -> CoA + 4-methoxyacetanilide; acetyl-CoA + 4-bromoaniline -> CoA + 4-bromoacetanilide; acetyl-CoA + 4-chloroaniline -> CoA + 4-chloroacetanilide; acetyl-CoA + 4-ethoxyaniline -> CoA + 4-ethoxyacetanilide; acetyl-CoA + 4-hexyloxyaniline -> CoA + 4-hexyloxyacetanilide; acetyl-CoA + 4-iodoaniline -> CoA + 4-iodoacetanilide; acetyl-CoA + 5-aminosalicylic acid -> CoA + 5-acetylamino-2-hydroxybenzoate; acetyl-CoA + butoxyaniline -> CoA + 4-butoxyacetanilide; no acetylation of sulfamethazine and procainamide
Inhibitors (-): acetoacetyl-CoA (0.1 mM, 44% inhibition); butyryl-CoA (0.1 mM, 28% inhibition); glutaryl CoA (0.1 mM, 34% inhibition); hexanoyl-CoA (0.1 mM, 24% inhibition); malonyl-CoA (0.1 mM, 11 inhibition); octanoyl-CoA (0.1 mM, 74% inhibition); succinyl-CoA (0.1 mM, 96% inhibition)
Thermal stability: no refolding after thermal denaturation
Stability: no refolding after thermal denaturation
Purification: recombinant shNAT2
Names used: NAT2

Wang, H.; Vath, G.M.; Gleason, K.J.; Hanna, P.E.; Wagner, C.R. Probing the mechanism of hamster arylamine N-acetyltransferase 2 acetylation by active site modification, site-directed mutagenesis, and pre-steady state and steady state kinetic studies (2004), Biochemistry, 43, 8234-8246.
Organisms: Mesocricetus auratus
Protein: enzyme form NAT2
Substrates and products: acetyl-CoA + 4-aminobenzoic acid -> CoA + 4-acetylaminobenzoic acid (the catalytic mechanism depends on the formation of a thiolate-imidazolium ion pair (Cys-S-)-(His-ImH+))
Inhibitors (-): bromoacetamide (NAT2); iodoacetamide (Cys68 is the only site of alkylation, NAT2); no significant inactivation with either iodoacetic acid or bromoacetic acid, NAT2
Names used: NAT2

Delgoda, R.; Lian, L.Y.; Sandy, J.; Sim, E. NMR investigation of the catalytic mechanism of arylamine N-acetyltransferase from Salmonella typhimurium (2003), Biochim. Biophys. Acta, 1620, 8-14.
Organisms: Salmonella enterica subsp. enterica serovar Typhimurium
Substrates and products: acetyl-CoA + isoniazide -> CoA + acetylniazide (isoniazide binds the enzyme prior to acetyl-CoA); acetyl-CoA + N-(4-aminobenzoyl)-L-glutamate -> CoA + N-(4-acetylaminobenzoyl)-L-glutamate
Cloning: expression in Escherichia coli

Brooke, E.W.; Davies, S.G.; Mulvaney, A.W.; Pompeo, F.; Sim, E.; Vickers, R.J. An approach to identifying novel substrates of bacterial arylamine N-acetyltransferases (2003), Bioorg. Med. Chem., 11, 1227-1234.
Organisms: Mycolicibacterium smegmatis, Salmonella enterica subsp. enterica serovar Typhimurium
Protein: nat (O86309) [Mycolicibacterium smegmatis]
Natural substrates and products: acetyl-CoA + an arylamine -> CoA + an N-acetylarylamine (endogenous role of the enzyme in the protection of bacteria from aromatic and lipophilic toxins) [Mycolicibacterium smegmatis]
Substrates and products: acetyl-CoA + 2-aminofluorene -> CoA + 2-acetylaminofluorene [Salmonella enterica subsp. enterica serovar Typhimurium, Mycolicibacterium smegmatis]; acetyl-CoA + 4-aminobenzoate -> CoA + 4-acetylaminobenzoate [Salmonella enterica subsp. enterica serovar Typhimurium, Mycolicibacterium smegmatis]; acetyl-CoA + 4-aminophenol -> ? [Salmonella enterica subsp. enterica serovar Typhimurium, Mycolicibacterium smegmatis]; acetyl-CoA + 4-aminopyridine -> ? (very low activity) [Salmonella enterica subsp. enterica serovar Typhimurium, Mycolicibacterium smegmatis]; acetyl-CoA + 4-aminoveratrole -> CoA + 1,2-dimethoxy-4-acetylaminobenzene [Salmonella enterica subsp. enterica serovar Typhimurium, Mycolicibacterium smegmatis]; acetyl-CoA + 4-anisidine -> ? [Mycolicibacterium smegmatis]; acetyl-CoA + 4-anisidine -> CoA + 4-methoxyacetanilide [Salmonella enterica subsp. enterica serovar Typhimurium]; acetyl-CoA + 4-bromoaniline -> CoA + 4-bromoacetanilide [Salmonella enterica subsp. enterica serovar Typhimurium, Mycolicibacterium smegmatis]; acetyl-CoA + 4-butoxyaniline -> CoA + 4-butoxyacetanilide [Salmonella enterica subsp. enterica serovar Typhimurium, Mycolicibacterium smegmatis]; acetyl-CoA + 4-chloroaniline -> CoA + 4-chloroacetanilide [Salmonella enterica subsp. enterica serovar Typhimurium, Mycolicibacterium smegmatis]; acetyl-CoA + 4-chlorobenzoic hydrazide -> ? [Salmonella enterica subsp. enterica serovar Typhimurium]; acetyl-CoA + 4-chlorobenzoic hydrazide -> CoA + N'-acetyl-(4-chlorobenzo)-hydrazide [Mycolicibacterium smegmatis]; acetyl-CoA + 4-ethoxyaniline -> CoA + 4-ethoxyacetanilide [Salmonella enterica subsp. enterica serovar Typhimurium, Mycolicibacterium smegmatis]; acetyl-CoA + 4-hexyloxyaniline -> CoA + 4-hexyloxyacetanilide [Salmonella enterica subsp. enterica serovar Typhimurium]; acetyl-CoA + 4-hexyloxyaniline -> CoA + 4-hexyloxyacetanilide (best substrate) [Mycolicibacterium smegmatis]; acetyl-CoA + 4-iodoaniline -> CoA + 4-iodoacetanilide [Salmonella enterica subsp. enterica serovar Typhimurium, Mycolicibacterium smegmatis]; acetyl-CoA + 4-methoxyphenylhydrazine -> ? [Mycolicibacterium smegmatis]; acetyl-CoA + 4-methoxyphenylhydrazine -> CoA + N'-(4-methoxyphenyl)acetohydrazide [Salmonella enterica subsp. enterica serovar Typhimurium]; acetyl-CoA + 4-phenoxyaniline -> CoA + 4-phenoxyacetanilide [Salmonella enterica subsp. enterica serovar Typhimurium, Mycolicibacterium smegmatis]; acetyl-CoA + 4-trifluoromethylaniline -> ? [Salmonella enterica subsp. enterica serovar Typhimurium, Mycolicibacterium smegmatis]; acetyl-CoA + 5-aminosalicylate -> CoA + 5-acetylamino-2-hydroxybenzoate [Salmonella enterica subsp. enterica serovar Typhimurium, Mycolicibacterium smegmatis]; acetyl-CoA + hydralazine -> ? [Salmonella enterica subsp. enterica serovar Typhimurium, Mycolicibacterium smegmatis]; acetyl-CoA + isoniazid -> CoA + acetylniazide [Salmonella enterica subsp. enterica serovar Typhimurium, Mycolicibacterium smegmatis]; acetyl-CoA + procainamide -> ? [Salmonella enterica subsp. enterica serovar Typhimurium, Mycolicibacterium smegmatis]; acetyl-CoA + sulfamethazine -> ? (very low activity) [Salmonella enterica subsp. enterica serovar Typhimurium, Mycolicibacterium smegmatis]
KM: 0.08 mM for hydralazine [Mycolicibacterium smegmatis]; 0.25 mM for 5-Aminosalicylate [Mycolicibacterium smegmatis]; 0.33 mM for 4-butoxyaniline [Mycolicibacterium smegmatis]; 1 mM for 4-iodoaniline [Mycolicibacterium smegmatis]; 1.01 mM for 4-ethoxyaniline [Mycolicibacterium smegmatis]; 1.8 mM for 4-anisidine [Mycolicibacterium smegmatis]; 1.8 mM for 4-bromoaniline [Mycolicibacterium smegmatis]; 2 mM for 4-chloroaniline [Mycolicibacterium smegmatis]
kcat: 0.0069 s-1 for 4-chloroaniline [Mycolicibacterium smegmatis]; 0.0086 s-1 for 4-bromoaniline [Mycolicibacterium smegmatis]; 0.0098 s-1 for 4-iodoaniline [Mycolicibacterium smegmatis]; 0.03 s-1 for 4-anisidine [Mycolicibacterium smegmatis]; 0.036 s-1 for 4-ethoxyaniline [Mycolicibacterium smegmatis]; 0.039 s-1 for 4-butoxyaniline [Mycolicibacterium smegmatis]; 0.044 s-1 for 5-Aminosalicylate [Mycolicibacterium smegmatis]; 0.063 s-1 for hydralazine [Mycolicibacterium smegmatis]
Names used: MSNAT [Mycolicibacterium smegmatis]; STNAT [Salmonella enterica subsp. enterica serovar Typhimurium]

Winter, H.R.; Unadkat, J.D. Identification of cytochrome P450 and arylamine N-acetyltransferase isoforms involved in sulfadiazine metabolism (2005), Drug Metab. Dispos., 33, 969-976.
Organisms: Homo sapiens
Substrates and products: acetyl-CoA + sulfadiazine -> CoA + N-acetylsulfadiazine
KM: 3.1 mM for Sulfadiazine
Source tissue: liver
Cloning: expression in Escherichia coli
Names used: arylamine N-acetyltransferase 2; NAT2

Atmane, N.; Dairou, J.; Paul, A.; Dupret, J.M.; Rodrigues-Lima, F. Redox regulation of the human xenobiotic metabolizing enzyme arylamine N-acetyltransferase 1 (NAT1). Reversible inactivation by hydrogen peroxide (2003), J. Biol. Chem., 278, 35086-35092.
Organisms: Homo sapiens
Natural substrates and products: xenobiotic metabolizing enzyme. Catalyzes the biotransformation of primary aromatic amine or hydrazine drugs and carcinogens. In addition to genetically controlled interindividual variations in NAT1 activity, oxidative stress and cellular redox status may also regulate NAT1 activity
Names used: arylamine N-acetyltransferase 1; NAT1

Dairou, J.; Atmane, N.; Rodrigues-Lima, F.; Dupret, J.M. Peroxynitrite irreversibly inactivates the human xenobiotic-metabolizing enzyme arylamine N-acetyltransferase 1 (NAT1) in human breast cancer cells: a cellular and mechanistic study (2004), J. Biol. Chem., 279, 7708-7714.
Organisms: Homo sapiens
Natural substrates and products: acetyl-CoA + an arylamine -> CoA + a N-acetylarylamine (important role in detoxification and metabolic activation of a variety of aromatic xenobiotics, including numerous carcinogens. Cellular generation of peroxinitrite may contribute to carcinogenesis and tumor progression by weakening key cellular defense enzymes such as NAT1)
Inhibitors (-): peroxinitrite (rapid and irreversible inactivation)
Source tissue: MCF-7 cell
Names used: NAT1

Bhakta, S.; Besra, G.S.; Upton, A.M.; Parish, T.; Sholto-Douglas-Vernon, C.; Gibson, K.J.; Knutton, S.; Gordon, S.; daSilva, R.P.; Anderton, M.C.; Sim, E. Arylamine N-acetyltransferase is required for synthesis of mycolic acids and complex lipids in Mycobacterium bovis BCG and represents a novel drug target (2004), J. Exp. Med., 199, 1191-1199.
Organisms: Mycobacterium tuberculosis variant bovis
Protein: BCG
Natural substrates and products: the enzyme is required for synthesis of mycolic acids and complex lipids
Application: medicine (the enzyme is a target for antituberculosis therapy)

Rodrigues-Lima, F.; Cooper, R.N.; Goudeau, B.; Atmane, N.; Chamagne, A.M.; Butler-Browne, G.; Sim, E.; Vicart, P.; Dupret, J.M. Skeletal muscles express the xenobiotic-metabolizing enzyme arylamine N-acetyltransferase (2003), J. Histochem. Cytochem., 51, 789-796.
Organisms: Homo sapiens
Natural substrates and products: acetyl-CoA + an arylamine -> CoA + a N-acetylarylamine (expression of NAT1 in muscle cells may be an important factor in the detoxification/activation process because of the potential involvement of the muscle in the pharmacokinetics of many xenobiotics)
Localisation: cytoplasm; nucleus
Source tissue: skeletal muscle (both NAT2 mRNA and enzyme are readily detected in fetal, newborn, and adult muscles. High expression in fetal muscle. Despite the presence of its mRNA, NAT2 enzyme level is below the limit of detection)
Names used: NAT1

Wakefield, L.; Cornish, V.; Broackes-Carter, F.; Sim, E. Arylamine N-acetyltransferase 2 expression in the developing heart (2005), J. Histochem. Cytochem., 53, 583-592.
Organisms: Mus musculus
Source tissue: heart (Nat2 expression is both temporally and spatially regulated during development. In neonatal mice, cardiac Nat2 expression is most extensive in the central fibrous body and is evident in the atrioventricular valves and the valves of the great vessels. Nat2 expression is not detected in ventricular myocardial cells. Nat2 is strongly expressed in scattered cells in the region of the sinus node, the epicardium of the right atrial appendage, and in the pulmonary artery. Expression of active NAT2 protein is maximal when the developing heart attains the adult circulation pattern and moves from metabolizing glucose to fatty acids); neural tube (at time of closure)
Application: medicine (Nat2 expression may be useful as a marker in cardiac development)
Names used: NAT2